Pathway figure: Mammalian Base Excision Repair: Functional Partnership between PARP-1 and APE1 in AP-Site Repair
Paper: Mammalian Base Excision Repair: Functional Partnership between PARP-1 and APE1 in AP-Site Repair. Rajendra Prasad, et al. PLoS One. 2015;10(5):e0124269. PMC4447435, F5
Candidate Homo sapiens genes, from OCR of the figure and alias matching: PARP1, PARP2

Caption: AP-site lesions in DNA that are formed by spontaneous hydrolysis of the N-glycosylic bond or by removal of inappropriate bases by DNA N-glycosylases are recognized by PARP-1 [,,]. By virtue of the presence of PARP-1 in the pol β complex, the complex is recruited to the AP-site in DNA. Upon binding to AP-site, PARP-1 is auto-poly(ADP-ribosyl)ated []. While the complex remains bound to the AP-site DNA strand, BER may proceed either by an APE1-dependent (left-hand side of the scheme) or APE1-independent (right-hand side of the scheme) pathway. In the case of the APE1-dependent pathway, APE1 incises the AP-site, while the complex is still bound to the AP-site. The dRP removal, DNA synthesis and ligation steps are conducted. On the other hand, in situations where APE1 is deficient, APE1-independent BER operates where PNKP plays a central role []. In this case, for example, the complex bound at the AP-site incises the DNA strand by its PARP-1’s lyase activity []. Tdp1 and/or PNKP trim or edit the 3′blocked group to generate the 3′-OH necessary for the DNA synthesis and ligation steps, respectively. PAPR-1 is depicted as the blue triangle in the pol β complex.
